Curated chemical-gene interactions, Comparative Toxicogenomics Database
Organism: Sarcoptes scabiei

Effects on cell and tissue processes:
- [Piperonyl Butoxide results in decreased coumarin 7-hydroxylase activity] which results in increased susceptibility to the compound (PMID 19125173)
- [diethyl maleate results in decreased glutathione transferase activity] which results in increased susceptibility to the compound (PMID 19125173)
- [butyl phosphorotrithioate results in decreased hydrolase activity, acting on ester bonds] which results in increased susceptibility to the compound (PMID 19125173)
- the compound results in increased response to pyrethroid (PMID 19125173)

Compound: Permethrin (MeSH D026023)
